Transcription factor: ZNF148 (zinc finger protein 148)
Species: Homo sapiens
Database: HTRIdb
Content: experimentally verified transcription factor binding to human genes, grouped by technique and paper

Chromatin Immunoprecipitation, PMID 19275880 (1):
- MMP3 (matrix metallopeptidase 3)

Chromatin Immunoprecipitation, PMID 19875459 (1):
- IRS2 (insulin receptor substrate 2)

Electrophoretic Mobility Shift Assay, PMID 11559712 (1):
CXCL5
